An enzyme

Reaction
(4S)-4-hydroxy-2-oxoglutarate = pyruvate + glyoxylate

Reactions in KEGG
4-Hydroxy-2-oxoglutarate <=> Pyruvate + Glyoxylate (R00470)
(4S)-4-Hydroxy-2-oxoglutarate <=> Pyruvate + Glyoxylate (R10283)

Substrates
(4S)-4-hydroxy-2-oxoglutarate

Products
pyruvate; glyoxylate

Pathways
Glyoxylate and dicarboxylate metabolism (map00630)
Metabolic pathways (map01100)

This enzyme is (4S)-4-hydroxy-2-oxoglutarate aldolase.
EC 4.1.3.42
Class: Lyases > Carbon-carbon lyases > Oxo-acid-lyases
Systematic name: (4S)-4-hydroxy-2-oxoglutarate glyoxylate-lyase (pyruvate-forming)
Also called: 2-oxo-4-hydroxyglutarate aldolase (ambiguous); hydroxyketoglutaric aldolase (ambiguous); 4-hydroxy-2-ketoglutaric aldolase (ambiguous); 2-keto-4-hydroxyglutaric aldolase (ambiguous); 4-hydroxy-2-ketoglutarate aldolase (ambiguous); 2-keto-4-hydroxyglutarate aldolase (ambiguous); 2-oxo-4-hydroxyglutaric aldolase (ambiguous); hydroxyketoglutarate aldolase (ambiguous); 2-keto-4-hydroxybutyrate aldolase (ambiguous); 4-hydroxy-2-oxoglutarate glyoxylate-lyase (ambiguous); eda (gene name)

Comment
The enzyme from the bacterium Escherichia coli, which is specific for the (S)-enantiomer, is trifunctional, and also catalyses the reaction of EC 4.1.2.14, 2-dehydro-3-deoxy-phosphogluconate aldolase, and the beta-decarboxylation of oxaloacetate. cf. EC 4.1.3.16, 4-hydroxy-2-oxoglutarate aldolase.

Orthologs
2-dehydro-3-deoxyphosphogluconate aldolase / (4S)-4-hydroxy-2-oxoglutarate aldolase (eda, K01625): E. coli eda

History
EC 4.1.3.42 created 2013

References
Nishihara H and Dekker EE. Purification, substrate specificity and binding,  -decarboxylase activity, and other properties of Escherichia coli 2-keto-4-hydroxyglutarate aldolase. J Biol Chem 247:5079-87 (1972) PMID:4560498
Patil RV and Dekker EE. Cloning, nucleotide sequence, overexpression, and inactivation of the Escherichia coli 2-keto-4-hydroxyglutarate aldolase gene. J Bacteriol 174:102-7 (1992) PMID:1339418
